cytochrome P450 family 76 subfamily A
KEGG ortholog K22983
Symbol: CYP76A

Functional classification:
KEGG Orthology (KO) > Brite Hierarchies > Protein families: metabolism > Cytochrome P450
Cytochrome P450 > Cytochrome P450, plant type > CYP76 family

References:
Toguri T et al. The cloning of eggplant seedling cDNAs encoding proteins from a novel cytochrome P-450 family (CYP76). Biochim Biophys Acta 1216:165-9 (1993) PMID:8218411 [CYP76A1 CYP76A2]
